Aminofructose 6-phosphate (cpd08993) in ModelSEED biochemistry

formula C6H13NO8P, charge -1, mass 259.0; SMILES [NH3+][C@H]1[C@H](O)[C@@H](COP(=O)([O-])[O-])O[C@]1(O)CO; InChIKey KYORZMSTOXVELJ-ARQDHWQXSA-M

Synonyms: 3-amino-3-deoxy-D-fructose 6-phosphate; 3-amino-3-deoxyfructose 6-phosphate; Amino-D-fructose 6-phosphate; amino-D-fructose 6-phosphate

KEGG C12214; MetaCyc CPD-10226

Formed in:
- Kanosamine 6-phosphate <=> Aminofructose 6-phosphate (rxn04442, EC 5.3.1.-)
Consumed in:
- ribose-5-phosphate + Aminofructose 6-phosphate => Sedoheptulose7-phosphate + Iminoerythrose 4-phosphate (rxn04443, EC 2.2.1.1)
- Aminofructose 6-phosphate + alpha-D-Ribose 5-phosphate => Sedoheptulose7-phosphate + Iminoerythrose 4-phosphate (rxn15630, EC 2.2.1.1)